STAB2: innate immunity interactions
Curated in InnateDB. Organism: Homo sapiens.

- STAB2 interacts with MAPK1 (physical association). anti tag coimmunoprecipitation, epithelial cell, embryonic kidney cell line, PMID 18387958; affinity chromatography technology, PMID 18387958
- STAB2 interacts with MAPK3 (physical association). anti tag coimmunoprecipitation, epithelial cell, embryonic kidney cell line, PMID 18387958; affinity chromatography technology, PMID 18387958
- STAB2 interacts with MAPK9 (physical association). anti tag coimmunoprecipitation, epithelial cell, embryonic kidney cell line, PMID 18387958